Organism: Callistephus chinensis (China aster) (Callistemma chinense)

Member: Dihydroflavonol 4-reductase, gene F, UniProt P51103, EC 1.1.1.219, 1.1.1.234
  a (2R,3S,4S)-leucoanthocyanidin + NADP(+) = a (2R,3R)-dihydroflavonol + NADPH + H(+) [RHEA:54444]
  (2S)-flavan-4-ol + NADP(+) = (2S)-flavanone + NADPH + H(+) [RHEA:11228]
  Function: Bifunctional enzyme involved in flavonoid metabolism.

Pathway: anthocyanin biosynthesis (pigment biosynthesis) in Callistephus chinensis (China aster) (Callistemma chinense).
